5Prime-OH-Terminated-RNAs (cpd22175) in ModelSEED biochemistry

formula C5H8O7PR2, charge -1; SMILES *OP(=O)([O-])O[C@H]1[C@@H](O)[C@H](*)O[C@@H]1CO

Synonyms: a 5'-hydroxy-ribonucleotide-3'-[RNA]

MetaCyc 5Prime-OH-Terminated-RNAs

Formed in:
- H2O + RNA-Holder <=> H+ + 3-Prime-Phosphate-Terminated-RNAs + 5Prime-OH-Terminated-RNAs (rxn40666, EC 3.1.27.1)
- H2O + RNA-Containing-Cytidine <=> H+ + 5Prime-OH-Terminated-RNAs + RNA-3prime-Cytidine-3prime-P (rxn40793, EC 3.1.27.5)
- H2O + RNA-Containing-Adenosine <=> H+ + 5Prime-OH-Terminated-RNAs + RNA-3prime-Adenosine-3prime-P (rxn41361, EC 3.1.27.4)
- RNA-Containing-Guanosine <=> 5Prime-OH-Terminated-RNAs + RNA-3-Guanosine-23-Cyclophosphate (rxn42990)
- H2O + RNA-Containing-Uridine <=> H+ + 5Prime-OH-Terminated-RNAs + RNA-3prime-Uridine-3prime-P (rxn43104)
- H2O + tRNA-precursors <=> H+ + 3-Prime-Phosphate-Terminated-RNAs + 5Prime-OH-Terminated-RNAs (rxn43270, EC 3.1.27.7)
- RNA-Containing-Uridine <=> 5Prime-OH-Terminated-RNAs + RNA-3-Uridine-23-Cyclophosphate (rxn44282)
- H2O + RNA-Containing-Guanosine <=> H+ + 5Prime-OH-Terminated-RNAs + RNA-3prime-Guanosine-3prime-P (rxn45204, EC 3.1.27.3)
- RNA-Containing-Cytidine <=> 5Prime-OH-Terminated-RNAs + RNA-3-Cytidine-23-Cyclophosphate (rxn46586)
- RNA-Holder <=> 5Prime-OH-Terminated-RNAs + Cyclic-Phosphate-Terminated-RNAs (rxn46624, EC 3.1.27.2)
- RNA-Containing-Adenosine <=> 5Prime-OH-Terminated-RNAs + RNA-3-Adenosine-23-Cyclophosphate (rxn47219)
Consumed in:
- GTP + 5Prime-OH-Terminated-RNAs + Cyclic-Phosphate-Terminated-RNAs <=> PPi + GMP + Ligated-RNAs (rxn26437)
- H2O + GTP + 5Prime-OH-Terminated-RNAs + Cyclic-Phosphate-Terminated-RNAs <=> PPi + H+ + GMP + RNA-Holder (rxn42616, EC 6.5.1.8)
- GTP + 3-Prime-Phosphate-Terminated-RNAs + 5Prime-OH-Terminated-RNAs <=> PPi + GMP + RNA-Holder (rxn43810)
- 5Prime-OH-Terminated-RNAs + RNA-with-3-prime-pp-5-prime-G-cap <=> H+ + GMP + RNA-Holder (rxn43873)